clec-47 (WB:WBGene00011668)
GO-CAM causal activity model. Organism: Caenorhabditis elegans.

Annotated activities:
- clec-47 acts in response to gamma radiation [PMID 19104912]